Possible Homo sapiens genes, matched automatically to the figure's text: PLAU, CDKN2A, GPC3

Caption: Progression pathway network with w = 0.8, ε = 0.8 and the LH algorithm. The methylation data analyzed here are from 86 primary breast cancers. A set of 9 gene promoter CpG islands is investigated. The methylation statuses of the genes in each node are represented in a color-coded pie chart, with red signifying hypermethylation while green denoting lack of differential methylation. There are five phenotype measurements for each tumor. They are: age (1, age > 55; 2, age ≤ 55), ER/PR (1, +/+; 2, +/- or -/+; 3, -/-), histology (1, well-differentiated; 2, moderately-differentiated; 3, poorly-differentiated), clinical stage (1, 2, 3, or 4), and metastasis status (0, M0; 1, M1). The phenotype center for each phenotype is listed above each node in the order described above. The pathway network presented here conforms to strict heritability and tumor phenotype progression.
Paper: Heritable clustering and pathway discovery in breast cancer integrating epigenetic and phenotypic data. Zailong Wang, et al. BMC Bioinformatics. 2007;8:38-38. PMC1800873, F1
Pathway figure: Progression pathway network with w = 0.8, E = 0.8 and the LH algorithm
